MNXR168797: reaction in the MetaNetX namespace

Reaction: 2 Fe(II)-[cytochrome b5] + (11E)-octadecenoyl-CoA + O2 = 2 Fe(III)-[cytochrome b5] + (5Z,11E)-octadecadienoyl-CoA + 2 H2O
Not balanced or not checked.

The same reaction in each source database:
- Rhea 46060: (11E)-octadecenoyl-CoA + 2 Fe(II)-[cytochrome b5] + O2 + 2 H(+) = (5Z,11E)-octadecadienoyl-CoA + 2 Fe(III)-[cytochrome b5] + 2 H2O
